Cardiac molecular setting of metabolic syndrome in pigs reveals disease susceptibility and suggests mechanisms that exacerbate COVID-19 outcomes in patients
The cardiac molecular setting of metabolic syndrome in pigs reveals disease susceptibility and suggests mechanisms that exacerbate COVID-19 outcomes in patients. Olivia Ziegler, et al. Sci Rep. 2021;11:19752. PMC8492658, F1

The myocardium reacts to MetS with altered expression of genes and content of metabolites associated with inflammation and oxidative stress. RNA-seq, proteomics and targeted polar metabolites LC/MS–MS were applied to identify and compare contents of gene products and metabolites that change in response to diet. Myocardial mRNA, proteomic, and targeted polar metabolites libraries from LD (n = 4) pigs and MetS (n = 4) pigs were compared for relative content of genes and metabolites that change expression in response to diet. Metabolites availability is compared in tissue and in blood (a) Proinflammatory factors from the arachidonic acid pathway that are significantly altered in response to diet are gated in blue: COX1, COX2, prostaglandin E synthase 2 (PTGES2), prostaglandin E2 receptor (PTGER2), thromboxane synthase 1 (TBXAS1), phospholipase A2 (PL2G4A), phospholipase C Beta 4 (PLCB4), and prostacyclin synthase (PTGIS). All factors are compared at the RNA level. PTGES2 is compared at both the protein and RNA levels. The oxidative stress related xanthine dehydrogenase, (XDH2/XO) and peroxiredoxin 2 (PRDX2) are in yellow. The RNA and protein content of the myocardial inflammation marker myocardial troponin 2 (TNNT2) is in pink. The individual factors are shown at the top of the diagrams. Values in relative units (R.U.) are mean ± SD, p ≤ 0.050, p > 0.050; LD n = 4, MetS n = 4; 2-tailed Student’s t-test. (b) The XDH2/XO related metabolites hypoxanthine and uric acid are gated in gray: uric acid content in the myocardial tissue (p = 0.029), in the corresponding blood sample (p = 0.431); hypoxanthine in tissue (p = 0.039) and in blood (p = 0.792) as shown below the bars. Oxaloacetate (LD, p = 0.778; MetS p = 0.914) content did not significantly alter in tissue and blood and was used as a control for the equal loading of metabolites. Values in relative units (R.U.) are mean ± SD, p ≤ 0.050, p > 0.050.; 2-tailed Student’s t-test (c) The Arachidonic acid pathway diagram shows the enzymes (black) that respond to diet. The single black up-arrows show upregulated enzymes and the down-arrows downregulated enzymes. The enzyme’s products are shown in red: prostaglandin H2 (PGH2), prostaglandin E2 (PGE2), prostacyclin (PGI2), and thromboxane A2 (TXA2). The effect of altered arachidonic pathway activity is shown at the bottom of the diagram: inflammation and pro-thrombotic platelet activity in the endothelium.

Candidate Homo sapiens genes, from OCR of the figure and alias matching: MT-CO1, MT-CO2, PTGER2, PTGES2, XDH, PRDX2, PTGIS, PLA2G4A, PLCB4, TNNT2, TBXAS1
Candidate Mus musculus genes, from OCR of the figure and alias matching: mt-Co1, mt-Co2, Ptger2, Ptges2, Xdh, Prdx2, Ptgis, Pla2g4a, Plcb4, Tnnt2, Tbxas1
